chlorocresol
Oryctolagus cuniculus, Comparative Toxicogenomics Database, MeSH C006984

Interactions in context:
- RYR1 protein mutant form results in decreased susceptibility to chlorocresol (PMID 11695996)
- RYR1 protein mutant form results in increased susceptibility to chlorocresol (PMID 11695996)
